Organism: Rhizobium rhizogenes (strain K84 / ATCC BAA-868) (Agrobacterium radiobacter)

Member: Elongation factor P, gene efp (Arad_4639), UniProt B9JDI1
  Location: Cytoplasm
  Function: Involved in peptide bond synthesis. Stimulates efficient translation and peptide-bond synthesis on native or reconstituted 70S ribosomes in vitro. Probably functions indirectly by altering the affinity of the ribosome for aminoacyl-tRNA, thus increasing their reactivity as acceptors for peptidyl transferase.
  Evidence for the pathway: by sequence model

Pathway: polypeptide chain elongation (protein biosynthesis) in Rhizobium rhizogenes (strain K84 / ATCC BAA-868) (Agrobacterium radiobacter).
